BV6 peptide
Homo sapiens, Comparative Toxicogenomics Database, MeSH C582180

BV6 peptide results in increased degradation of protein:
- BIRC2 (PMID 27773815)

BV6 peptide results in decreased degradation of protein mutant form:
- SOD1 (PMID 27773815)

Interactions in context:
- [TNF protein co-treated with BV6 peptide co-treated with benzyloxycarbonyl-valyl-alanyl-aspartic acid] results in decreased expression of CASP8 protein (PMID 29496522)
- [TNF protein co-treated with BV6 peptide co-treated with benzyloxycarbonyl-valyl-alanyl-aspartic acid] results in increased expression of MLKL protein modified form (PMID 29496522)
- [TNF protein co-treated with BV6 peptide co-treated with benzyloxycarbonyl-valyl-alanyl-aspartic acid] results in increased expression of RIPK1 protein modified form (PMID 29496522)
- [TNF protein co-treated with BV6 peptide co-treated with benzyloxycarbonyl-valyl-alanyl-aspartic acid] results in increased expression of RIPK2 protein modified form (PMID 29496522)
- BV6 peptide promotes the reaction [SOD1 protein mutant form results in increased susceptibility to Hydrogen Peroxide] (PMID 27773815)

Effects on cell and tissue processes:
- BV6 peptide promotes the reaction [[SOD1 protein mutant form results in increased susceptibility to Hydrogen Peroxide] which results in increased positive regulation of cell death], in HEK293 Cells (PMID 27773815)
